A biochemical reaction

[Equation]
P1,P4-Bis(5'-adenosyl)tetraphosphate + H2O <=> 2 ADP

[Compounds]
  H2O (C00001, H2O)
  ADP (C00008, C10H15N5O10P2)
  P1,P4-Bis(5'-adenosyl)tetraphosphate (C01260, C20H28N10O19P4)

[Substrate-product pairs]
  ADP / P1,P4-Bis(5'-adenosyl)tetraphosphate (RC00002)

[Pathways]
  Purine metabolism (map00230)
  Metabolic pathways (map01100)

Name of this reaction: P1,P4-bis(5'-adenosyl)-tetraphosphate nucleotidebisphosphohydrolase
KEGG reaction R00125

[Enzymes]
  bis(5'-nucleosyl)-tetraphosphatase (symmetrical) (EC 3.6.1.41)

[Orthologs]
  bis(5'-nucleosyl)-tetraphosphatase (symmetrical) (apaH, K01525): E. coli apaH
  bis(5'-nucleosyl)-tetraphosphatase (symmetrical) (yqeK, K28933)

[Cross-references]
  RHEA: 24255
